heterocyst glycolipids biosynthetic gene cluster from Nostoc sp. 'Peltigera membranacea cyanobiont' (MIBiG BGC0000869)

Organism: Nostoc sp. 'Peltigera membranacea cyanobiont' (NCBI taxon 414689)
Biosynthetic class: other
Locus: KC489223.1
Annotation: completeness unknown, quality questionable.

Compounds
- heterocyst glycolipids: bioactivity: other (protection against O2 penetration)

Genes, in cluster order
- hglE (AGJ76601.1; 1814 aa, + strand): HglE. predicted role: biosynthetic; domain order PKS_KS(Hybrid-KS) - PKS_AT - PP-binding - PP-binding
- hglG (AGJ76602.1; 575 aa, + strand): HglG. domain order PKS_KR
- hglC (AGJ76603.1; 1582 aa, + strand): HglC. predicted role: biosynthetic; domain order PKS_KS(Hybrid-KS) - PKS_KS(Trans-AT-KS) - PKS_AT
- pfaD (AGJ76604.1; 587 aa, + strand): PfaD. predicted role: biosynthetic, additional
- hglB (AGJ76605.1; 504 aa, + strand): HglB. predicted role: biosynthetic, additional; domain order ACP - TD
- sdr (AGJ76606.1; 267 aa, + strand): SDR. predicted role: biosynthetic, additional
- hetI (AGJ76607.1; 236 aa, - strand): HetI. predicted role: biosynthetic, additional; domain order ACPS

References: PMID 23898213